Relations of Homo sapiens GZMK in Comparative Toxicogenomics Database, through Pathway Commons
Gene-to-gene relations here were derived automatically, often by joining two papers through a shared chemical. They need not mean that one gene acts on the other.

GZMK is affected by 2,3,7,8-tetrachlorodibenzodioxine [PMID 26159488, 32109520]; 4,4'-sulfonyldiphenol [PMID 31601247]; CGP 52608 [PMID 28238834]; Zinc deficiency [PMID 22171008]; benzo[a]pyrene [PMID 27901495, 30453624]; choline [PMID 17616785]; dichlorvos [PMID 18063463]; disodium selenite [PMID 18175754]; endosulfan [PMID 26159488]; lipopolysaccharide [PMID 18192897]; nickel atom [PMID 25583101]; rosuvastatin calcium [PMID 18192897]; sodium arsenite [PMID 25266719]; testosterone undecanoate [PMID 19074003]; ziram [PMID 22038140].
GZMK is in a complex with RORA.